MNXR164629: reaction in the MetaNetX namespace

Reaction: a [reduced DsbD protein] (MNXM1089861) [side 1] + an oxidized thioredoxin (MNXM729078) [side 2] = an [oxidized DsbD protein] (MNXM1089865) [side 1] + a reduced thioredoxin (MNXM741335) [side 2]
Mass and charge balanced. Transport between compartments.
Compounds:
- a [reduced DsbD protein] (MNXM1089861; metacycM:a-reduced-DsbD-protein), C10H14N4O4S2*4, charge 0, SMILES [*]N[C@@H](CS)C(=O)N[C@@H]([*])C(=O)N[C@@H]([*])C(=O)N[C@@H](CS)C([*])=O
- an oxidized thioredoxin (MNXM729078; metacycM:Ox-Thioredoxin), C10H12N4O4S2*4, charge 0, SMILES [*]NC1CSSCC(C([*])=O)NC(=O)C([*])NC(=O)C([*])NC1=O
- an [oxidized DsbD protein] (MNXM1089865; metacycM:an-oxidized-DsbD-protein), C10H12N4O4S2*4, charge 0, SMILES [*]N[C@H]1CSSC[C@@H](C([*])=O)NC(=O)[C@H]([*])NC(=O)[C@H]([*])NC1=O
- a reduced thioredoxin (MNXM741335; metacycM:Red-Thioredoxin), C10H14N4O4S2*4, charge 0, SMILES [*]NC(CS)C(=O)NC([*])C(=O)NC([*])C(=O)NC(CS)C([*])=O

The same reaction in each source database:
- MetaCyc RXN-20161: an oxidized thioredoxin [inside] + a [reduced DsbD protein] [CCO-MEMBRANE] <= a reduced thioredoxin [inside] + an [oxidized DsbD protein] [CCO-MEMBRANE]
- MetaCyc RXN0-7311: a [reduced DsbD protein] [CCO-MEMBRANE] + an oxidized thioredoxin 1 [inside] <= an [oxidized DsbD protein] [CCO-MEMBRANE] + a reduced thioredoxin 1 [inside]
